ATP1A1-AS1 (Homo sapiens): relations recorded in Comparative Toxicogenomics Database

ATP1A1-AS1 is affected by 17beta-estradiol [PMID 31614463]; Arsenic [PMID 25304211]; aristolochic acid A [PMID 33212167]; benzo[a]pyrene [PMID 27901495, 32234424]; cisplatin [PMID 27392435]; cylindrospermopsin [PMID 24921660]; deoxynivalenol [PMID 26763390]; melphalan [PMID 22363485]; methylmercury chloride [PMID 28001369]; nitrogen dioxide [PMID 28843141]; pentanal [PMID 26079696]; sodium arsenite [PMID 34032870].